Candidate Homo sapiens genes, from OCR of the figure and alias matching: STAM, IL2, JAK1, JAK2, IL6, TYK2, JAK3, IRF9, MTOR, GFAP, SKP2, RNF152, SLC3A2, FLCN, GRB10, EIF4E, LRP5, LRP6, GSK3B, DEPTOR, RHEB, PTEN, GRB2, RHO, MLST8, RICTOR

Caption: (A) Expression of Jak-STAT signaling pathway and related targets, (B) expression of mTOR signaling pathway and related targets
Paper: Bioinformatics-based discovery of biomarkers and immunoinflammatory targets in children with cerebral palsy: An observational study. Bo Chen, et al. Medicine (Baltimore). 2024 Apr 19;103(16). PMC11029991, F7
Pathway figure: Bioinformatics-based discovery of biomarkers and immunoinflammatory targets in children with cerebral palsy: An observational study
